N-acetylneuraminate and N-acetylmannosamine degradation II (MetaCyc pathway; reactions matched in BKMS-react)

- N-acetylneuraminate epimerase (EC 5.1.3.24) [Escherichia coli K-12 nanM]; no enzyme assigned: N-acetyl-alpha-neuraminate = aceneuramate
   note: natural substrates
   ids: MetaCyc RXN-22511; BRENDA BR53309
- N-acetylneuraminate lyase (EC 4.1.3.3) [Homo sapiens NPL; Mus musculus Npl; Escherichia coli K-12 nanA]: aceneuramate = N-acetyl-D-mannosamine + pyruvate
   note: natural substrates
   ids: MetaCyc RXN0-7390; BRENDA BR3374
- N-acylglucosamine 2-epimerase (EC 5.1.3.8) [Homo sapiens RENBP; Mus musculus Renbp]: N-acetyl-D-mannosamine = N-acetyl-D-glucosamine
   note: natural substrates
   ids: KEGG R01207; MetaCyc RXN-16006; SABIO-RK 1441; BRENDA BS368625
Gene names in square brackets are Swiss-Prot proteins with that EC number.